phenylethylamine degradation I

Organisms with evidence: Homo sapiens, Pseudomonas fluorescens, Escherichia coli str. K-12 substr. MG1655, Antirrhinum majus
Source: MetaCyc

Reaction steps:
1. 2-phenylethylamine + oxygen + H2O => phenylacetaldehyde + ammonium + hydrogen peroxide (EC 1.4.3.21, 1.4.3.4; RXN-10817)
   enzyme: phenylethylamine oxidase [Homo sapiens], encoded by MAOB (P27338); cofactors: FAD
2. phenylacetaldehyde + H2O + NAD+ <=> phenylacetate + NADH + 2 H+ (EC 1.2.1.39; PHENDEHYD-RXN)
   enzyme: phenylacetaldehyde dehydrogenase [Homo sapiens], encoded by ALDH2 (P05091)
   enzyme: phenylacetaldehyde dehydrogenase [Pseudomonas fluorescens], encoded by styD (O06837)
   enzyme: phenylacetaldehyde dehydrogenase, encoded by peaE (B1N7H3)
   enzyme: phenylacetaldehyde dehydrogenase [Escherichia coli], encoded by feaB (b1385); inhibited by phenylacetaldehyde; located in cytosol
   enzyme: phenylacetaldehyde dehydrogenase [Homo sapiens], encoded by ALDH3A2 (P51648); located in peroxisomal membrane, endoplasmic reticulum
   enzyme: phenylacetaldehyde dehydrogenase [Antirrhinum majus], encoded by BALDH

Genes (7): MAOB, ALDH2, styD, feaB, ALDH3A2, peaE, BALDH

Identifier: 2PHENDEG-PWY
Pathway class: Phenylethylamine Degradation
Part of: superpathway of phenylethylamine degradation
Linked pathways: phenylacetate -> phenylacetate degradation I (aerobic)
Expected taxonomic range: Metazoa; Bacteria
Key reactions: phenylethylamine oxidase
